CARM1
Gallus gallus, iPTMnet

Note: the organism is that of the substrates

Substrates (methylation sites) (1):
- CEBPB (CCAAT/enhancer binding protein beta): R3 (UniProt); PMID 20111005
